MNXR189251: Acetyl-CoA:oxalate CoA-transferase

Reaction: acetyl-CoA (MNXM1104266) + oxalate (MNXM291) = acetate (MNXM26) + oxalyl-CoA (MNXM618)
Mass and charge balanced.
Compounds:
- acetyl-CoA (MNXM1104266; chebi:57288), C23H34N7O17P3S, charge -4, SMILES CC(=O)SCCNC(=O)CCNC(=O)[C@H](O)C(C)(C)COP(=O)([O-])OP(=O)([O-])OC[C@H]1O[C@@H](N2C=NC3=C2N=CN=C3N)[C@H](O)[C@@H]1OP(=O)([O-])[O-]
- oxalate (MNXM291; chebi:30623), C2O4, charge -2, SMILES O=C([O-])C(=O)[O-]
- acetate (MNXM26; chebi:30089), C2H3O2, charge -1, SMILES CC(=O)[O-]
- oxalyl-CoA (MNXM618; chebi:57388), C23H31N7O19P3S, charge -5, SMILES CC(C)(COP(=O)([O-])OP(=O)([O-])OC[C@H]1O[C@@H](N2C=NC3=C2N=CN=C3N)[C@H](O)[C@@H]1OP(=O)([O-])[O-])[C@@H](O)C(=O)NCCC(=O)NCCSC(=O)C(=O)[O-]
EC numbers: 2.8.3.19 (CoA:oxalate CoA-transferase)

The same reaction in each source database:
- BiGG ACOXT (Acetyl-CoA:oxalate CoA-transferase): Acetate + Oxalyl-CoA = Acetyl-CoA + Oxalate
- KEGG R10614 (acetyl-CoA:oxalate CoA-transferase): Acetyl-CoA + Oxalate <=> Acetate + Oxalyl-CoA
- MetaCyc RXN0-7075: acetyl-CoA + oxalate <=> oxalyl-CoA + acetate
- Rhea 37883: oxalate + acetyl-CoA = oxalyl-CoA + acetate
- ModelSEED rxn40364 (acetyl-CoA:oxalate CoA-transferase): Acetyl-CoA + Oxalate = Acetate + Oxalyl-CoA
